HMGCS1 (Homo sapiens): relations recorded in Recon X
The pairs below are inferred automatically from reactions and complexes. Any citations are for those, not for the pair itself.

HMGCS1 catalyses a step that follows the step catalysed by AACS [PMID 1358203, 7061490, 7913309, 10843999, 12623130, 20102333 and 1 more]; ACAT2 [PMID 1358203, 7911016, 7913309, 9380443, 15733928]; ACLY [PMID 1358203, 1371749, 2295639, 7913309, 22102020, 22718913 and 5 more]; ACOT12 [PMID 238571, 1358203, 2901103, 10843999, 14086739]; ACSS2 [PMID 1358203, 7913309, 10843999, 12623130]; AOC1 [PMID 1643670, 2051998, 3111885, 8343533, 8920635, 9119395 and 12 more]; AOC2 [PMID 1643670, 4156831, 8255365, 8343533, 8920635, 9653080 and 10 more]; AOC3 [PMID 1643670, 2051998, 3111885, 4156831, 7040832, 8255365 and 21 more]; AOX1 [PMID 1643670, 6380540, 8343533, 11306106, 16087479, 16756494 and 1 more]; CHAT [PMID 1358203, 10861222]; DHFR [PMID 1643670, 8343533, 11569919, 16087479, 16143537, 16756494 and 1 more]; DUOX1 [PMID 1643670, 8343533, 15677770, 15972824, 16087479, 16756494 and 1 more]; DUOX2 [PMID 1643670, 8343533, 15677770, 15972824, 16087479, 16756494 and 1 more]; FASN [PMID 1358203, 11756679, 15507492]; GDA [PMID 1643670, 8343533, 10075721, 16087479, 16756494, 18600557]; GPX2 [PMID 1643670, 8343533, 15802613, 16087479, 16756494, 17015272 and 2 more]; GPX4 [PMID 1643670, 8343533, 15802613, 16087479, 16756494, 17015272 and 2 more]; MAOA [PMID 1643670, 4156831, 8255365, 8343533, 8920635, 9653080 and 10 more]; MAOB [PMID 1643670, 4156831, 8255365, 8343533, 8920635, 9653080 and 10 more]; MLYCD [PMID 1358203, 7913309, 10455107]; PNP [PMID 1643670, 6087295, 8343533, 9305963, 16087479, 16756494 and 1 more]; PNPO [PMID 1643670, 6380540, 8343533, 15182361, 16087479, 16756494 and 1 more]; PRDX6 [PMID 1643670, 8343533, 9164836, 9665099, 10600166, 10753880 and 4 more]; SLC33A1 [PMID 1358203, 12739170]; SOD1 [PMID 1332049, 1643670, 3889846, 8343533, 16087479, 16756494 and 1 more].
HMGCS1 catalyses a step that precedes the step catalysed by AACS [PMID 1358203, 7061490, 7913309, 10843999, 12623130, 20102333 and 1 more]; ABTB2 [PMID 1643670, 1657986, 8343533, 12054464, 16087479, 16756494 and 1 more]; ACAT2 [PMID 1358203, 7913309, 15733928]; ACLY [PMID 1358203, 1371749, 2295639, 7913309, 22102020, 22718913 and 5 more]; ACOT12 [PMID 238571, 1358203, 2901103, 10843999, 14086739]; ACOT6 [PMID 1358203, 9153233, 10092594, 10578051, 10817395, 10944470 and 5 more]; ACP2 [PMID 1358203, 3741411, 6884990, 10884298, 12239217, 12543708 and 1 more]; ACP3 [PMID 1358203, 3741411, 6884990, 10884298, 12239217, 12543708 and 1 more]; ACP5 [PMID 1358203, 3741411, 6884990, 10884298, 12239217, 12543708 and 1 more]; ACP6 [PMID 1358203, 3741411, 6884990, 10884298, 12239217, 12543708 and 1 more]; ACSBG2 [PMID 1358203, 7913309, 10954726, 12975357, 16371355, 16868315 and 1 more]; ACSL1 [PMID 1358203, 1531127, 7913309, 10548543, 15292367, 17379924 and 1 more]; ACSL3 [PMID 1358203, 1531127, 7913309, 10548543, 11889465, 12525535 and 5 more]; ACSL4 [PMID 1358203, 7913309, 11889465, 12525535, 15292367, 18003621 and 1 more]; ACSL5 [PMID 1358203, 1531127, 7913309, 10548543, 17379924, 17681178]; ACSS2 [PMID 1358203, 7913309, 10843999, 12623130]; ALDH1A3 [PMID 1358203, 6884990, 12810727]; ALDH3A1 [PMID 1358203, 6884990, 7913309, 12810727]; ALDH3B1 [PMID 1358203, 6884990, 7913309, 12810727]; ALDH3B2 [PMID 1358203, 6884990, 7913309, 12810727]; ALPG [PMID 1358203, 3741411, 6884990, 10884298, 12239217, 12543708 and 1 more]; ALPI [PMID 1358203, 3741411, 6884990, 10884298, 12239217, 12543708 and 1 more]; ALPL [PMID 1358203, 3741411, 6884990, 10884298, 12239217, 12543708 and 1 more]; ALPP [PMID 1358203, 3741411, 6884990, 10884298, 12239217, 12543708 and 1 more]; BAAT [PMID 1358203, 9153233, 10092594, 10578051, 10817395, 10884298 and 7 more].
HMGCS1 catalyses a step that precedes the step catalysed by CAT [PMID 1643670, 1657986, 8343533, 12054464, 16087479, 16756494 and 1 more]; CHAT [PMID 1358203, 10861222]; CPT1A [PMID 44, 1358203, 3955080, 7551818, 7913309, 7977144 and 31 more]; CPT1B [PMID 44, 1358203, 3955080, 7551818, 7913309, 7977144 and 31 more]; CPT1C [PMID 44, 1358203, 3955080, 7551818, 7913309, 7977144 and 30 more]; CPT2 [PMID 44, 1358203, 1528846, 3955080, 7551818, 7913309 and 31 more]; DHFR [PMID 1643670, 8343533, 11569919, 16087479, 16143537, 16756494 and 1 more]; ENPP1 [PMID 1358203, 3741411, 6884990, 10884298, 12239217, 12543708 and 1 more]; EPX [PMID 1643670, 8343533, 10464338, 16087479, 16756494, 18600557]; FASN [PMID 1358203, 11756679, 15507492]; GLYCTK [PMID 1358203, 4561013, 12815048]; GPD2 [PMID 1358203, 1924964, 2009071, 2884217, 7341659, 10843999]; GPX2 [PMID 1643670, 8343533, 15802613, 16087479, 16756494, 17015272 and 2 more]; GPX4 [PMID 1643670, 8343533, 15802613, 16087479, 16756494, 17015272 and 2 more]; HMGCR [PMID 1358203, 1967820, 6833883, 7913309, 10698924, 17015489 and 1 more]; IDH1 [PMID 1358203, 1735445, 1988962, 2355017, 6361812, 7892212]; IDH2 [PMID 1358203, 1735445, 1988962, 2355017, 6361812, 7892212]; LEFTY1 [PMID 438652, 1358203, 6173037, 10749848, 10884298, 15026425]; NUDT12 [PMID 1358203, 3741411, 6884990, 10884298, 12239217, 12543708 and 1 more]; PNP [PMID 1643670, 6087295, 8343533, 9305963, 16087479, 16756494 and 1 more]; PNPO [PMID 1643670, 6380540, 8343533, 15182361, 16087479, 16756494 and 1 more]; PRDX6 [PMID 1643670, 8343533, 9164836, 9665099, 10600166, 10753880 and 4 more]; PYCR1 [PMID 438652, 1358203, 6173037, 10749848, 10884298, 15026425]; PYCR2 [PMID 438652, 1358203, 6173037, 10749848, 10884298, 15026425]; PYCR3 [PMID 438652, 1358203, 6173037, 10749848, 10884298, 15026425].
HMGCS1 catalyses a step that precedes the step catalysed by SLC25A16 [PMID 1358203, 7913309, 11158296, 14598172, 17242360, 32234503]; SLC27A2 [PMID 1358203, 7913309, 10198260, 10479480, 10749848, 11591435 and 7 more]; SLC27A3 [PMID 1358203, 16357361, 16868315, 17495600, 17901542]; SLC27A4 [PMID 9, 2009, 1358203, 7913309, 10518211, 12856180 and 6 more]; SLC27A5 [PMID 1358203, 7913309, 10479480, 10749848, 11980911, 16357361 and 3 more]; SLC27A6 [PMID 1358203, 16357361, 16868315, 17495600, 17901542].
HMGCS1 controls consumption of 7,9-dihydro-1H-purine-2,6,8(3H)-trione [PMID 1643670, 8343533, 16087479, 16756494, 18600557]; 9H-xanthine [PMID 1643670, 8343533, 16087479, 16756494, 18600557]; acetoacetyl-CoA(4-) [PMID 1358203, 7913309]; acetyl-CoA(4-) [PMID 1358203, 7913309]; hydrogen peroxide [PMID 1643670, 8343533, 16087479, 16756494, 18600557].
HMGCS1 controls production of (3S)-3-hydroxy-3-methylglutaryl-CoA [PMID 1358203]; 7,9-dihydro-1H-purine-2,6,8(3H)-trione [PMID 1643670, 8343533, 16087479, 16756494, 18600557]; 9H-xanthine [PMID 1643670, 8343533, 16087479, 16756494, 18600557]; coenzyme A(4-) [PMID 1358203, 7913309]; hydrogen peroxide [PMID 1643670, 8343533, 16087479, 16756494, 18600557].